Target: HIP1R
Organism: Homo sapiens
Identifier: O75146
Protein name: Huntingtin-interacting protein 1-related protein

Regulation collected from pathway and interaction resources:
1. AR (Androgen receptor) regulates transcription of HIP1R [HTRIdb; PMID 20610535]
2. FOXP1 (Forkhead box protein P1) represses transcription of HIP1R [ExTRI, SIGNOR, TRRUST, DoRothEA confidence D; PMID 23884370]
3. FOXP3 (Forkhead box protein P3) regulates transcription of HIP1R [HTRIdb; PMID 20554955]
4. Binding partners, no direction known: ACTB [BioGRID, HINT; PMID 16415883, 11889126]; CLTA [HINT, HPRD; PMID 31672988, 35271311, 11889126, 15533940]; CLTB [HINT, HPRD; PMID 15533941, 26496610, 31672988, 11889126, 1189126, 15533940]; CLTC [HINT, HPRD; PMID 11889126, 26496610]; HIP1 [HINT, HPRD; PMID 11063258, 11889126, 33961781, 35271311]; HIP1R [DIP, HINT, HPRD; PMID 16415883, 15533940]; NDC80 [HINT, HuRI; PMID 33961781]

Intercellular roles and location: intracellular